EC 3.6.4.13: RNA helicase (BRENDA) (part 11 of 13)
Reaction: a nucleoside triphosphate + H2O = a nucleoside diphosphate + phosphate

Molecular weight:
- 100000 Da (x * 100000, gel filtration); Homo sapiens [Flores-Rozas 1993]
- 109000 Da (x * 66000, recombinant NS3, SDS-PAGE, x * 109000, recombinant MBP-fusion NS3 protein, SDS-PAGE); Rice hoja blanca tenuivirus [Schnettler 2009]
- 119037 Da (x * 119037, calculated from sequence); Homo sapiens [Imamura 1998]
- 130000 Da (glycerol gradient centrifugation); Homo sapiens [Lee 1992]
- 140000 Da (MALDI-TOF); Homo sapiens [Manojlovic 2012]
- 140000 Da (MALDI-TOF mass spectrometry); Homo sapiens [Välineva 2006]
- 246000 Da (calculated from sequence. Apart from an N-terminal domain of unknown function, Brr2p consists of two putative helicase domains, each connected at its C-terminus to a Sec63-like domain); Homo sapiens [Hahn 2010]
- 49800 Da (x * 49800, recombinant C-terminal helicase domain (amino-acid sequence corresponding to that between residues 189 and 620 of the predicted NS3 polypeptide), SDS-PAGE); Kokobera virus [De Colibus 2007]
- 54000 Da (molecular mass of the helicase/NTPase domain, SDS-PAGE); Japanese encephalitis virus [Yamashita 2008]
- 66000 Da (recombinant protein of C-terminal portion the ATPase/helicase domain, residues 181-619, SDS-PAGE, gel filtration); West Nile virus [Feito 2008]
- 66000 Da (x * 66000, recombinant NS3, SDS-PAGE, x * 109000, recombinant MBP-fusion NS3 protein, SDS-PAGE); Rice hoja blanca tenuivirus [Schnettler 2009]
- 70000 Da (x * 70000, His-tagged enzyme, SDS-PAGE); Vaccinia virus [Gross 1998]

pH optimum:
- 6.5 (ATPase and RNA binding assay at); Hepacivirus C [Beran 2009]
- 6.5 (ATPase assay at); Classical swine fever virus [Wen 2009]
- 6.5 (assay at, ATPase assay); Homo sapiens [Gowravaram 2018]
- 6.5 (helicase assay at); Hepacivirus C [Beran 2009]
- 7 (ATPase activity); Hepacivirus C [Kyono 2003]
- 7.2 (assay at); Oryctolagus cuniculus [Rogers 2001]
- 7.4 (ATPase assay at); Brome mosaic virus [Wang 2005]
- 7.4 (assay at); Homo sapiens [Erkizan 2015, Felisberto-Rodrigues 2019, Xie 2018]
- 7.5; Classical swine fever virus [Wen 2009]
- 7.5 (RNA helicase assay at); Classical swine fever virus [Wen 2009]
- 7.5 (assay at); Dengue virus type 2, Dengue virus, Saccharomyces cerevisiae, Brugia malayi, Vigna radiata var. radiata, Homo sapiens, Escherichia coli, Bacillus subtilis, West Nile virus, Staphylococcus aureus [Yon 2005, Xu 2005, Cordin 2004, Bernstein 2008, Singh 2009, Li 2001, Noble 2007, Wang 2009a, Worrall 2008, Theissen 2008, Feito 2008, Despins 2010, Fiorini 2015, Moore 2017, Kim 2016, Aryanpur 2019]
- 7.5 (assay at, ATPase assay); Staphylococcus aureus [Giraud 2015]
- 7.5 (assay at, helicase assay); Homo sapiens [Gowravaram 2018]
- 7.5 (helicase assay at); Homo sapiens, Thermochaetoides thermophila [Guo 2015, Absmeier 2017]
- 7.8 (assay at); Homo sapiens [Booy 2012]
- 8 (ATP-dependent RNA unwinding assay at); Triticum aestivum [Zhang 2014]
- 8 (assay at); Homo sapiens [Xing 2014]

pH range:
- 6-9 (activity range, ATPase activity); Hepacivirus C [Kyono 2003]
- 6.5 (pH 6.5: about 50% of maximal activity, pH 8: about 80% of maximal activity); Classical swine fever virus [Wen 2009]

Temperature optimum:
- 22 °C (assay at); Escherichia coli [Moore 2017]
- 25 °C (assay at); Homo sapiens [Noble 2007]
- 26 °C (RNA assay at); Homo sapiens [Fiorini 2015]
- 30 °C (assay at); Saccharomyces cerevisiae, Homo sapiens [Cordin 2004, Booy 2012]
- 30 °C (assay at, ATPase assay); Homo sapiens [Gowravaram 2018]
- 30 °C (helicase assay at); Homo sapiens, Thermochaetoides thermophila [Absmeier 2017]
- 37 °C (ATP-dependent RNA unwinding assay at); Triticum aestivum [Zhang 2014]
- 37 °C (ATPase and RNA binding assay at); Hepacivirus C [Beran 2009]
- 37 °C (ATPase assay at); Brome mosaic virus [Wang 2005]
- 37 °C (DNA assay at); Homo sapiens [Fiorini 2015]
- 37 °C (assay at); Dengue virus type 2, Dengue virus, Japanese encephalitis virus, Oryctolagus cuniculus, Saccharomyces cerevisiae, Brugia malayi, Vigna radiata var. radiata, Classical swine fever virus, Bacillus subtilis, West Nile virus, Homo sapiens, Staphylococcus aureus [Yon 2005, Xu 2005, Yamashita 2008, Rogers 2001, Bernstein 2008, Singh 2009, Li 2001, Wen 2009, Wang 2009a, Theissen 2008, Feito 2008, Despins 2010, Xing 2014, Erkizan 2015, Xie 2018, Kim 2016, Aryanpur 2019]
- 37 °C (assay at, ATPase assay); Staphylococcus aureus [Giraud 2015]
- 37 °C (assay at, helicase assay); Homo sapiens [Gowravaram 2018]
- 37 °C (helicase assay at); Hepacivirus C, Homo sapiens [Beran 2009, Guo 2015]
- 50 °C (maximal ATPase activity and unwinding activity specific for single-strand paired RNA); Thermococcus kodakarensis [Shimada 2009]
- 90 °C; Pyrococcus horikoshii [Zhang 2008]

Temperature range:
- 40-50 °C (40°C: about 40% of maximal activity, 50°C: optimum, 60°C: less than 10% of maximal activity); Thermococcus kodakarensis [Shimada 2009]

pI:
- 9.49 (sequence calculation); Staphylococcus aureus [Kim 2016]

Thermal stability:
- 20-70 °C (the enzyme starts to unfold at 20°C and fully unfolds at 70°C); Thermococcus kodakarensis [Shimada 2009]

Crystal structure:
- crystal structure analysis; Saccharomyces cerevisiae [Leitao 2015]
- crystal structure analysis of full length helicase-protease apo-enzyme, PDB ID 2JLQ, of helicase core complex with AMPPNP, PDB ID 2JLR, of helicase core complex with ADP, PDB ID 2JLS, of helicase core complex with ssRNA, PDB ID 2JLU, and of helicase core complex with ssRNA and ADP, PDB ID 2JLZ; Dengue virus [Leitao 2015]
- crystal structure analysis of helicase core, PDB ID 1YKS, and of helicase core complex with ADP, PDB ID 1YMF; Yellow fever virus [Leitao 2015]
- crystal structure analysis of helicase core, PDB ID 2QEQ; Kunjin virus [Leitao 2015]
- crystal structure analysis of helicase core, PDB ID 2WV9; Murray Valley encephalitis virus [Leitao 2015]
- crystal structure analysis of helicase core, PDB ID 2Z83; Japanese encephalitis virus [Leitao 2015]
- crystal structure analysis of NS3, PDB ID 1A1V, of full length helicase-protease apo-enzyme, PDB ID 3O8C, of full length helicase-protease complex with ssRNA, PDB ID 3O8R, of full length helicase-protease complex with a protease inhibitor, PDB ID 4A92, and of helicase core complex with ssRNA, PDB ID 3KQU; Hepacivirus C [Leitao 2015]
- crystal structure analysis of RIG-1, PDB ID 2YKG; Homo sapiens [Leitao 2015]
- crystal structure analysis, PDB ID 2XGJ; Neurospora crassa, Saccharomyces cerevisiae [Leitao 2015]
- crystal structure analysis, PDB ID 3G0H; Homo sapiens [Leitao 2015]
- crystal structure analysis, PDB ID 4LJY; Saccharomyces cerevisiae [Leitao 2015]
- crystallization is carried out at 20°C by hanging-drop vapor diffusion. The crystal structure of the enzyme has been solved at a resolution of 3.5 A using single wavelength anomalous dispersion and selenomethionyl-substituted protein. Structural comparison reveals a unique arrangement of domains, a feature implicated in the specific function of the Ski2p-like RNA helicase in 3' to 5' mRNA degradation; Pyrococcus horikoshii [Zhang 2008]
- crystals of DDX1954-475 in complex with RNA and Mg/adenosine 5'-(beta,gamma-imido)triphosphate are obtained by vapor diffusion in sitting drops incubated at 4°C by mixing 0.0001 ml of protein solution (20 mg/ml) including 10-molar excess of decauracil ssRNA, adenosine 5'-(beta,gamma-imido)triphosphate, and MgCl2 and 0.0002 ml of reservoir solution containing 14% polyethylene glycol monomethyl ether 2000, 0.25 M trimethylamine n-oxide, 0.1 M Tris, pH 8. The crystal structures of DDX19, in its RNA-bound prehydrolysis and free posthydrolysis state, reveal an alpha-helix that inserts between the conserved domains of the free protein to negatively regulate ATPase activity; Homo sapiens [Collins 2009]
- crystals of the recombinant C-terminal helicase domain are obtained by the hanging-drop vapour-diffusion method; Kokobera virus [De Colibus 2007]
- enzymatically active fragment of the JEV NTPase/helicase catalytic domain, recombinant protein, crystal structure determined at 1.8 A resolution, data collection and refinement statistics; Japanese encephalitis virus [Yamashita 2008]
- enzyme in complex with ADP, using 200 mM NaCl, 20% (w/v) PEG 4000, 100 mM Tris pH 8.0; Thermochaetoides thermophila [Tauchert 2016]
- hanging drop vapour diffusion method, crystallization of native enzyme, enzyme in complex with adenylyl imidodiphosphate, enzyme in complex with ADP, enzyme in complex with single-stranded RNA and enzyme in complex with single-stranded RNA and ADP; Dengue virus [Luo 2008]
- hanging-drop method, crystallization of recombinant DDX3 RNA helicase domain; Homo sapiens [Rodamilans 2007]
- hanging-drop vapor diffusion method, the 1.8 A crystal structure of the helicase region of the YFV NS3 protein (includes residues 187 to 623) and the 2.5 A structure of its complex with ADP; Yellow fever virus [Wu 2005]
- purified catalytic domain fragment, hanging drop vapour diffusion method, 0.002 ml of 10 mg/ml protein in 0.1 M MES, pH 6.5, 0.2 M ammonium sulfate, 14% PEG 8000, mixed with an equal volume of precipitation solution, 18°C, macroseeding, cryoprotection by 25% glycerol, X-ray diffraction structure determination and analysis at 2.4 A resolution, modeling; Dengue virus [Xu 2005]
- purified N-terminally truncated enzyme mutants (FRH-DELTA100 or FRHDELTA114) free or in complex with ADP and/or a single-stranded 13-nucleotide RNA in several conformations, X-ray diffraction structure determination and analysis st 3.1-3.8 A resolution; Neurospora crassa [Conrad 2016]
- purified recombinant Brr2-Jab1 complex, for complex 1: yBrr2FL and yJab1 are mixed in a 1:2 molar ratio in 10 mM Tris-HCl, pH 7.5, 150 mM NaCl, 2 mM DTT, and separated by gel filtration and and concentrated to 2 mg/ml, followed by sitting drop vapor diffusion technique, mixing of 0.0013 ml of protein solution with 0.0013 ml of reservoir solution containing 0.1 M Tris-HCl, pH 7.5, 10.5% w/v PEG 3350, and 0.2 M MgCl2, 18°C. For complex 2: yBrr2T2, yJab1 and yNtr2 are mixed in a 1:5:5 molar ratio in 10 mM Tris-HCl, pH 7.5, 150 mM NaCl, 2 mM DTT, and separated by gel filtration and and concentrated to 4 mg/ml, followed by hanging drop vapor diffusion technique, mixing of 0.0005 ml of protein solution with 0.00025 ml of reservoit solution containing 0.1 M MES-NaOH, pH 6.5, 9.2% w/v PEG 4000, 0.4 M MgCl2, and with 0.00025 ml 0.33% w/v 1,5-naphthalenedisulfonic acid, 18°C. X-ray diffraction structure determination and analysis at 3.4-4.2 A resolution, molecular replacement using the yBrr2T4-Jab1 structure coordinates as the search model (PDB ID 4BGD); Homo sapiens [Absmeier 2017]
- purified recombinant Brr2-Jab1 complex, X-ray diffraction structure determination and analysis at 3.2 A resolution; Thermochaetoides thermophila [Absmeier 2017]
- purified recombinant Brr2-Jab1 complex, X-ray diffraction structure determination and analysis at 3.4-4.2 A resolution; Homo sapiens [Absmeier 2017]
- purified recombinant detagged enzyme in complex with inhibitors 6-benzyl-3-[(2R)-2-(3-fluoropyridin-2-yl)-6-methyl-3,4-dihydro-2H-1-benzopyran-7-yl]-4,6-dihydropyrido[4,3-d]pyrimidine-2,7(1H,3H)-dione, 6-benzyl-3-[3-(benzyloxy)phenyl]-4,6-dihydropyrido[4,3-d]pyrimidine-2,7(1H,3H)-dione, and 3-[5-[(Z)-(2-cyclohexyl-5-imino-7-oxo-5H-[1,3,4]thiadiazolo[3,2-a]pyrimidin-6(7H)-ylidene)methyl]furan-2-yl]benzoic acid, X-ray diffraction structure determination and analysis at 2.75 A, 2.95 A, and 2.80 A resolution, respectivly; Homo sapiens [Iwatani-Yoshihara 2017]
- purified recombinant enzyme Aquanrius, X-ray diffraction structure determination and analysis at 2.3 A resolution; Homo sapiens [De 2015]
- purified recombinant helicase core of UPF1_1 in its apo-state, X-ray diffraction structure determination and analysis at 3.34 A resolution. Analysis of the X-ray crystal structures of the different states of UPF1_2DELTACH mutant; Homo sapiens [Gowravaram 2018]
- purified recombinant His-tagged catalytic domain of the NS3, hanging drop vapour diffusion method, at 13°C over a well solution containing 0.1M MES, pH 6.5, and 20% PEG 3350, X-ray diffraction structure determination and analysis. Crystals for the AMPPNP complex are obtained by cocrystallization of NS3h at 5 mg/ml with 5 mM MnCl2 and 5 mM AMPPNP using a precipitating solution containing 0.1M MES, pH 6.5, and 10% PEG 3350, at 13°C. Crystals with ADP are obtained by cocrystallization at a concentration of 2.5 mg/ml with 5 mM MnCl2 and 5 mM ADP in 0.1 M Tris-HCl, pH 7.0, and 7.5% PEG 3350 at 23°C, further preparation of ternary complexes,overview; Dengue virus [Luo 2008]
- purified recombinant N-terminal RecA-like domain 1 of DEAD-box RNA helicase CshA free and in complex with AMP or AMP-PNP, sitting drop vapor diffusion method, mixing of 0.001 ml of 5 mg/ml protein in 50 mM Tris-HCl, pH 7.5, 500 mM NaCl, with AMP or AMP-PNP in a molar ratio of 1:5 for the complexes, is mixed with 0.001 ml of reservoir solution containing 0.2 M ammonium acetate, 0.1 M sodium citrate tribasic dihydrate, pH 5.6, 30% v/v PEG 4000, at 16°C, X-ray diffraction structure determination and analysis at 1.5 and 1.8 A resolution, respectively, molecular replacement modelling; Staphylococcus aureus [Chen 2018]
- purified recombinant Prp43 with bound RNA in an active state, i.e. ctPrp43DELTAN-U7-ADP-BeF3-, ctPrp43DELTAN-ADP-BeF3-(HR), and ctPrp43DELTAN-ADP-BeF3-(LR), X-ray diffraction structure determination and analysis at 1.78-3.24 A resolution; Thermochaetoides thermophila [Tauchert 2017]
- recombinant catalytic core fragment DHX8DELTA547 bound to ADP and to poly(A)6 single-strand RNA, hanging-drop vapour-diffusion, mixing of 500 nl of protein solution consisting of 3 mg/ml DHX8DELTA547, 1 mM ADP, and 1 mM MgCl2, with 0.00015 ml of reservoir solution comprising 15% v/v 2-methyl-2,4-pentanediol, 100 mM sodium acetate, pH 5.5 and 6% v/v DMSO, and equilibration over 0.25 ml reservoir solution. For the DHX8DELTA547 structure bound to poly(A)6 RNA, a DHX8DELTA547 crystal grown in the presence of ADP is soaked with 1 mM poly(A)6 ssRNA at 4°C for 48 h, X-ray diffraction structure determination and analysis at 2.3-3.2 A resolution, molecular replacement using the structures of RecA1 and RecA2 domains of Saccharomyces cerevisiae Prp43 (PDB ID 2XAU) and of helicase-associated domain of DHX8 (PDB ID 3I4U) as two independent search models; Homo sapiens [Felisberto-Rodrigues 2019]
- RNA helicase Hera C-terminal domain, vapour diffusion, microbatch under oil; Thermus thermophilus [Rudolph 2009]
- sitting-drop vapor diffusion method at 4 °C. Crystal structures of the conserved domain 1 of the DEIH-motif-containing helicase DHX9 and of the DEAD-box helicase DDX20. Both contain a RecA-like core, but DHX9 differs from DEAD-box proteins in the arrangement of secondary structural elements and is more similar to viral helicases such as NS3. The N-terminus of the DHX9 core contains two long alpha-helices that reside on the surface of the core without contributing to nucleotide binding; Homo sapiens [Schuetz 2010]
- structure of CsdA_218-445 is determined by X-ray diffraction and refined to an R factor of 0.225, with an Rfree of 0.268 at a resolution of 2.3 A by molecular replacement using Hera (PDB ID 3EAQ) as the model. The structure of CsdA_218-445 includes two RecA-like domains (RecA2) and two DDs, which form a V-shape dimer. The V-shape conformation of the CsdA_218-445 dimer in solution is further confirmed by SAXS experiments. Conformational flexibilities of CsdA_1-445 and CsdA_FL are revealed by SAXS; Escherichia coli [Xu 2017]

Cloning:
- baculovirus expression system; Human coronavirus 229E [Ivanov 2004]
- C-terminal domain of Hera is overproduced in Escherichia coli; Thermus thermophilus [Rudolph 2009]
- construction of a di-cistronic vector that overexpresses a complex comprising RhlB and its recognition site within RNase E, corresponding to residues 696-762, the expression construct is termed pRneRhlBDELTA1-397. Expression of His-tagged wild-type and mutant RhlB and RNaseE in Escherichia coli strain BL21(DE3); Escherichia coli [Worrall 2008]
- expressed in Escherichia coli; Hepacivirus C [Borowski 2008]
- expressed in Escherichia coli as a His-tagged fusion protein; Coxiella burnetii [Hicks 2011]
- expressed in Escherichia coli BL-21; Homo sapiens [Ranji 2011]
- expressed in Escherichia coli BL21 (DE3), recombinant protein, pET21b vector; Japanese encephalitis virus [Yamashita 2008]
- expressed in Escherichia coli BL21(DE3), recombinant protein, NS3d2wt variant corresponding to wild-type domain 2, NS3d2D construct comprises the complete domain, HCV(1361-1503) without loop, pET21b andpET16b vectors; Hepacivirus C [Hartjen 2009]
- expressed in Escherichia coli Rosetta 2 (DE3) cells; Thermochaetoides thermophila [Tauchert 2016]
- expressed in Escherichia coli, C-terminal portion with the ATPase/helicase domain, plasmid pET-30a; West Nile virus [Feito 2008]
- expressed in Escherichia coli, recombinant protein; Dengue virus [Wang 2009a]
- expressed in Escherichia coli, strain Rosetta (DE3), recombinant nonstructural protein 3; Hepacivirus C [Belon 2009]
- expressed in Escherichia coli, strains XL-1 Blue, Rosetta (DE3), M15 (pREP4), vector pET-21-2c, kinetics of NS3 protein accumulation upon its expression in Escherichia coli at 25°C for 1-5 h shown; Hepacivirus C [Mukovnya 2008]
- expression in Escherichia coli; Dengue virus, Thermococcus kodakarensis, Homo sapiens [Luo 2008, Shimada 2009, Tang 2009, Schuetz 2010]
- expression of C-terminally His-tagged truncated NS3 NTPase/helicase domain in Escherichia coli; Hepacivirus C [Kyono 2003]
- expression of GST-fusion wild-type and mutant enzymes in Escherichia coli strain C41(DE3); Brome mosaic virus [Wang 2005]
- expression of NS3 as maltose-binding protein furion protein using the constitutive elongation factor-1alpha promoter in HEK-293T cells. Plant viral RSS protein NS3 complements HIV-1 Tat based on the sequestration of small dsRNA; Rice hoja blanca tenuivirus [Schnettler 2009]
- expression of NS3 ATPase/helicase in Escherichia coli, expression of the His-tag C-terminal domain; Dengue virus [Wang 2009a]
- expression of the Arg-rich amino acid motif HCV1487-1500, of the complete domain 2, and of domain 2 lacking the flexible loop localized between Val1458 and Thr1476 as His10-tagged proteins in Escherichia coli strain BL21(DE3); Hepacivirus C [Hartjen 2009]
- expression of the C-terminal helicase domain (amino-acid sequence corresponding to that between residues 189 and 620 of the predicted NS3 polypeptide) in Escherichia coli; Kokobera virus [De Colibus 2007]
- expression of the His-tagged catalytic domain of the NS3 helicase domain from dengue virus serotype 4 in Escherichia coli strain BL21; Dengue virus [Luo 2008]
- expression of the N-terminally His-tagged enzyme as soluble protein in Escherichia coli strain BL21(DE3); Brugia malayi [Singh 2009]
- expression of the soluble His6-tagged C-terminal portion of NS3 in Escherichia coli C41 cells; West Nile virus [Feito 2008]
- expression of wild-type and mutant His-tagged NS3 helicase domain in Escherichia coli; Classical swine fever virus [Wen 2009]
- expression of wild-type and mutant NS3, cloning of a His6-tag to the N-terminus of NS3 greatly increases its affinity for RNA; Hepacivirus C [Beran 2009]
- expression of wild-type and N-terminally truncated enzyme in Escherichia coli; Dengue virus type 2 [Yon 2005]
- gene bel, quantitative RT-PCR enzyme expression analysis, recombinant expression of GFP-tagged enzyme BELLE in fly brain; Drosophila melanogaster [Cusumano 2019]
- gene BRR2; Saccharomyces cerevisiae [Absmeier 2016]
- gene BRR2, recombinant expression of His10-tagged TEV-cleavable codon-optimized DNA fragments encoding selected regions of yBrr2 in Escherichia coli strain Rosetta2 (DE3); Homo sapiens [Absmeier 2017]
- gene cshA, recombinant expression of FLAG-Strep-tagged wild-type and mutant enzymes in Escherichia coli strain Rosetta (DE3); Staphylococcus aureus [Giraud 2015]
- gene cshA, recombinant expression of His-tagged enzyme fragment 1-211, comprising the N-terminal RecA-like domain 1, in Escherichia coli strain Rosetta2 (DE3); Staphylococcus aureus [Chen 2018]
- gene cshA, recombinant expression of N-terminally His-tagged wild-type and truncated mutant enzymes in Escherichia coli strain BL21(pLysS), subcloning in Escherichia coli strain DH5alpha; Staphylococcus aureus [Kim 2016]
- gene CTHT_0009470, recombinant expression of His10-tagged TEV-cleavable codon-optimized DNA fragments encoding selected regions of cBrr2 in Escherichia coli strain Rosetta2 (DE3); Thermochaetoides thermophila [Absmeier 2017]
- gene DDX5, is located in the region 17q23-q25; Homo sapiens [Hashemi 2019]
- gene hel-1; Caenorhabditis elegans [Seo 2015]
- gene ISE2, quantitative RT-PCR expression analysis; Arabidopsis thaliana [Bobik 2017]
- gene lmo1722, recombinant expression of His-tagged enzyme in Escherichia coli using a constitutively active promoter; Listeria monocytogenes [Netterling 2012]

References:
[Kyono 2003] Kyono, K.; Miyashiro, M.; Taguchi, I. Characterization of ATPase activity of a hepatitis C virus NS3 helicase domain, and analysis involving mercuric reagents (2003), J. Biochem., 134, 505-511.
[Yon 2005] Yon, C.; Teramoto, T.; Mueller, N.; Phelan, J.; Ganesh, V.K.; Murthy, K.H.; Padmanabhan, R. Modulation of the nucleoside triphosphatase/RNA helicase and 5'-RNA triphosphatase activities of Dengue virus type 2 nonstructural protein 3 (NS3) by interaction with NS5, the RNA-dependent RNA polymerase (2005), J. Biol. Chem., 280, 27412-27419.
[Ivanov 2004] Ivanov, K.A.; Ziebuhr, J. Human coronavirus 229E nonstructural protein 13: characterization of duplex-unwinding, nucleoside triphosphatase, and RNA 5-triphosphatase activities (2004), J. Virol., 78, 7833-7838.
[Xu 2005] Xu, T.; Sampath, A.; Chao, A.; Wen, D.; Nanao, M.; Chene, P.; Vasudevan Subhash, G.; Lescar, J. Structure of the Dengue virus helicase/nucleoside triphosphatase catalytic domain at a resolution of 2.4 A (2005), J. Virol., 79, 10278-10288.
[Wang 2005] Wang, X.; Lee, W.M.; Watanabe, T.; Schwartz, M.; Janda, M.; Ahlquist, P. Brome mosaic virus 1a nucleoside triphosphatase/helicase domain plays crucial roles in recruiting RNA replication templates (2005), J. Virol., 79, 13747-13758.
[Yamashita 2008] Yamashita, T.; Unno, H.; Mori, Y.; Tani, H.; Moriishi, K.; Takamizawa, A.; Agoh, M.; Tsukihara, T.; Matsuura, Y. Crystal structure of the catalytic domain of Japanese encephalitis virus NS3 helicase/nucleoside triphosphatase at a resolution of 1.8 A (2008), Virology, 373, 426-436.
[De Colibus 2007] De Colibus, L.; Speroni, S.; Coutard, B.; Forrester, N.L.; Gould, E.; Canard, B.; Mattevi, A. Purification and crystallization of Kokobera virus helicase. (2007), Acta Crystallogr. Sect. F, 63, 193-195.
[Rodamilans 2007] Rodamilans, B.; Montoya, G. Expression, purification, crystallization and preliminary X-ray diffraction analysis of the DDX3 RNA helicase domain (2007), Acta Crystallogr. Sect. F, 63, 283-286.
[Rudolph 2009] Rudolph, M.G.; Wittmann, J.G.; Klostermeier, D. Crystallization and preliminary characterization of the Thermus thermophilus RNA helicase Hera C-terminal domain (2009), Acta Crystallogr. Sect. F, 65, 248-252.
[Cordin 2004] Cordin, O.; Tanner, N.K.; Doere, M.; Linder, P.; Banroques, J. The newly discovered Q motif of DEAD-box RNA helicases regulates RNA-binding and helicase activity (2004), EMBO J., 23, 2478-2487.
[Luo 2008] Luo, D.; Xu, T.; Watson, R.P.; Scherer-Becker, D.; Sampath, A.; Jahnke, W.; Yeong, S.S.; Wang, C.H.; Lim, S.P.; Strongin, A.; Vasudevan, S.G.; Lescar, J. Insights into RNA unwinding and ATP hydrolysis by the flavivirus NS3 protein (2008), EMBO J., 27, 3209-3219.
[Lee 1992] Lee, C.G.; Hurwitz, J. A new RNA helicase isolated from HeLa cells that catalytically translocates in the 3' to 5' direction. (1992), J. Biol. Chem., 267, 4398-4407.
[Flores-Rozas 1993] Flores-Rozas, H.; Hurwitz, J. Characterization of a new RNA helicase from nuclear extracts of HeLa cells which translocates in the 5' to 3' direction. (1993), J. Biol. Chem., 268, 21372-21383.
[Rogers 2001] Rogers, G.W.Jr.; Lima, W.F.; Merrick, W.C. Further characterization of the helicase activity of eIF4A. Substrate specificity (2001), J. Biol. Chem., 276, 12598-12608.
[Bernstein 2008] Bernstein, J.; Patterson, D.N.; Wilson, G.M.; Toth, E.A. Characterization of the essential activities of Saccharomyces cerevisiae Mtr4p, a 3'->5' helicase partner of the nuclear exosome (2008), J. Biol. Chem., 283, 4930-4942.
[Belon 2009] Belon, C.A.; Frick, D.N. Fuel specificity of the hepatitis C virus NS3 helicase (2009), J. Mol. Biol., 388, 851-864.
[Gross 1998] Gross, C.H.; Shuman, S. The nucleoside triphosphatase and helicase activities of vaccinia virus NPH-II are essential for virus replication (1998), J. Virol., 72, 4729-4736.
[Wu 2005] Wu, J.; Bera, A.K.; Kuhn, R.J.; Smith, J.L. Structure of the Flavivirus helicase: implications for catalytic activity, protein interactions, and proteolytic processing (2005), J. Virol., 79, 10268-10277.
[Imamura 1998] Imamura, O.; Saiki, K.; Tani, T.; Ohshima, Y.; Sugawara, M.; Furuichi. Y. Cloning and characterization of a human DEAH-box RNA helicase, a functional homolog of fission yeast Cdc28/Prp8 (1998), Nucleic Acids Res., 26, 2063-2068.
[Välineva 2006] Välineva, T.; Yang, J.; Silvennoinen, O. Characterization of RNA helicase A as component of STAT6-dependent enhanceosome (2006), Nucleic Acids Res., 34, 3938-3946.
[Singh 2009] Singh, M.; Srivastava, K.K.; Bhattacharya, S.M. Molecular cloning and characterization of a novel immunoreactive ATPase/RNA helicase in human filarial parasite Brugia malayi (2009), Parasitol. Res., 104, 753-761.
[Li 2001] Li, S.C.; Chung, M.C.; Chen, C.S. Cloning and characterization of a DEAD box RNA helicase from the viable seedlings of aged mung bean (2001), Plant Mol. Biol., 47, 761-770.
[Noble 2007] Noble, C.G.; Song, H. MLN51 stimulates the RNA-helicase activity of eIF4AIII (2007), PLoS One, 21, e303.
[Wen 2009] Wen, G.; Xue, J.; Shen, Y.; Zhang, C.; Pan, Z. Characterization of classical swine fever virus (CSFV) nonstructural protein 3 (NS3) helicase activity and its modulation by CSFV RNA-dependent RNA polymerase (2009), Virus Res., 141, 63-70.
[Borowski 2008] Borowski, P.; Heising, M.V.; Miranda, I.B.; Liao, C.L.; Choe, J.; Baier, A. Viral NS3 helicase activity is inhibited by peptides reproducing the Arg-rich conserved motif of the enzyme (motif VI) (2008), Biochem. Pharmacol., 76, 28-38.
[Mukovnya 2008] Mukovnya, A.V.; Tunitskaya, V.L.; Khandazhinskaya, A.L.; Golubeva, N.A.; Zakirova, N.F.; Ivanov, A.V.; Kukhanova, M.K.; Kochetkov, S.N. Hepatitis C virus helicase/NTPase: an efficient expression system and new inhibitors (2008), Biochemistry (Moscow), 73, 660-668.
[Hartjen 2009] Hartjen, P.; Medom, B.K.; Reinholz, M.; Borowski, P.; Baier, A. Regulation of the biochemical function of motif VI of HCV NTPase/helicase by the conserved Phe-loop (2009), Biochimie, 91, 252-260.
[Schnettler 2009] Schnettler, E.; de Vries, W.; Hemmes, H.; Haasnoot, J.; Kormelink, R.; Goldbach, R.; Berkhout, B. The NS3 protein of rice hoja blanca virus complements the RNAi suppressor function of HIV-1 Tat (2009), EMBO Rep., 10, 258-263.
[Wang 2009a] Wang, C.C.; Huang, Z.S.; Chiang, P.L.; Chen, C.T.; Wu, H.N. Analysis of the nucleoside triphosphatase, RNA triphosphatase, and unwinding activities of the helicase domain of dengue virus NS3 protein (2009), FEBS Lett., 583, 691-696.
[Worrall 2008] Worrall, J.A.; Howe, F.S.; McKay, A.R.; Robinson, C.V.; Luisi, B.F. Allosteric activation of the ATPase activity of the Escherichia coli RhlB RNA helicase (2008), J. Biol. Chem., 283, 5567-5576.
[Beran 2009] Beran, R.K.; Lindenbach, B.D.; Pyle, A.M. The NS4A protein of hepatitis C virus promotes RNA-coupled ATP hydrolysis by the NS3 helicase (2009), J. Virol., 83, 3268-3275.
[Theissen 2008] Theissen, B.; Karow, A.R.; Koehler, J.; Gubaev, A.; Klostermeier, D. Cooperative binding of ATP and RNA induces a closed conformation in a DEAD box RNA helicase (2008), Proc. Natl. Acad. Sci. USA, 105, 548-553.
[Feito 2008] Feito, M.J.; Gomez-Gutierrez, J.; Ayora, S.; Alonso, J.C.; Peterson, D.; Gavilanes, F. Insights into the oligomerization state-helicase activity relationship of West Nile virus NS3 NTPase/helicase (2008), Virus Res., 135, 166-174.
[Shimada 2009] Shimada, Y.; Fukuda, W.; Akada, Y.; Ishida, M.; Nakayama, J.; Imanaka, T.; Fujiwara, S. Property of cold inducible DEAD-box RNA helicase in hyperthermophilic archaea (2009), Biochem. Biophys. Res. Commun., 389, 622-627.
[Tang 2009] Tang, W.; You, W.; Shi, F.; Qi, T.; Wang, L.; Djouder, Z.; Liu, W.; Zeng, X. RNA helicase A acts as a bridging factor linking nuclear beta-actin with RNA polymerase II (2009), Biochem. J., 420, 421-428.
[Hahn 2010] Hahn, D.; Beggs, J.D. Brr2p RNA helicase with a split personality: insights into structure and function (2010), Biochem. Soc. Trans., 38, 1105-1109.
[Collins 2009] Collins, R.; Karlberg, T.; Lehtioe, L.; Schuetz, P.; van den Berg, S.; Dahlgren, L.G.; Hammarstroem, M.; Weigelt, J.; Schueler, H. The DEXD/H-box RNA helicase DDX19 is regulated by an alpha-helical switch (2009), J. Biol. Chem., 284, 10296-10300.
[Schuetz 2010] Schuetz, P.; Wahlberg, E.; Karlberg, T.; Hammarstroem, M.; Collins, R.; Flores, A.; Schueler, H. Crystal structure of human RNA helicase A (DHX9): structural basis for unselective nucleotide base binding in a DEAD-box variant protein (2010), J. Mol. Biol., 400, 768-782.
[Despins 2010] Despins, S.; Issur, M.; Bougie, I.; Bisaillon, M. Deciphering the molecular basis for nucleotide selection by the West Nile virus RNA helicase (2010), Nucleic Acids Res., 38, 5493-5506.
[Hicks 2011] Hicks, L.D.; Warrier, I.; Raghavan, R.; Minnick, M.F. Ribozyme stability, exon skipping, and a potential role for RNA helicase in group I intron splicing by Coxiella burnetii (2011), J. Bacteriol., 193, 5292-5299.
[Ranji 2011] Ranji, A.; Shkriabai, N.; Kvaratskhelia, M.; Musier-Forsyth, K.; Boris-Lawrie, K. Features of double-stranded RNA-binding domains of RNA helicase A are necessary for selective recognition and translation of complex mRNAs (2011), J. Biol. Chem., 286, 5328-5337.
[Booy 2012] Booy, E.P.; Meier, M.; Okun, N.; Novakowski, S.K.; Xiong, S.; Stetefeld, J.; McKenna, S.A. The RNA helicase RHAU (DHX36) unwinds a G4-quadruplex in human telomerase RNA and promotes the formation of the P1 helix template boundary (2012), Nucleic Acids Res., 40, 4110-4124.
[Manojlovic 2012] Manojlovic, Z.; Stefanovic, B. A novel role of RNA helicase A in regulation of translation of type I collagen mRNAs (2012), RNA, 18, 321-334.
[Xing 2014] Xing, L.; Niu, M.; Zhao, X.; Kleiman, L. Different activities of the conserved lysine residues in the double-stranded RNA binding domains of RNA helicase A in vitro and in the cell (2014), Biochim. Biophys. Acta, 1840, 2234-2243.
[Leitao 2015] Leitao, A.L.; Costa, M.C.; Enguita, F.J. Unzippers, resolvers and sensors: a structural and functional biochemistry tale of RNA helicases (2015), Int. J. Mol. Sci., 16, 2269-2293.
[Netterling 2012] Netterling, S.; Vaitkevicius, K.; Nord, S.; Johansson, J. A Listeria monocytogenes RNA helicase essential for growth and ribosomal maturation at low temperatures uses its C terminus for appropriate interaction with the ribosome (2012), J. Bacteriol., 194, 4377-4385.
[Guo 2015] Guo, M.; Hundseth, K.; Ding, H.; Vidhyasagar, V.; Inoue, A.; Nguyen, C.H.; Zain, R.; Lee, J.S.; Wu, Y. A distinct triplex DNA unwinding activity of ChlR1 helicase (2015), J. Biol. Chem., 290, 5174-5189.
[Fiorini 2015] Fiorini, F.; Bagchi, D.; Le Hir, H.; Croquette, V. Human Upf1 is a highly processive RNA helicase and translocase with RNP remodelling activities (2015), Nat. Commun., 6, 7581.
[Erkizan 2015] Erkizan, H.V.; Schneider, J.A.; Sajwan, K.; Graham, G.T.; Griffin, B.; Chasovskikh, S.; Youbi, S.E.; Kallarakal, A.; Chruszcz, M.; Padmanabhan, R.; Casey, J.L.; Ueren, A.; Toretsky, J.A. RNA helicase A activity is inhibited by oncogenic transcription factor EWS-FLI1 (2015), Nucleic Acids Res., 43, 1069-1080.
[Zhang 2014] Zhang, X.; Zhao, X.; Feng, C.; Liu, N.; Feng, H.; Wang, X.; Mu, X.; Huang, L.; Kang, Z. The cloning and characterization of a DEAD-Box RNA helicase from stress-responsive wheat (2014), Physiol. Mol. Plant Pathol., 88, 36-42.
[Seo 2015] Seo, M.; Seo, K.; Hwang, W.; Koo, H.J.; Hahm, J.H.; Yang, J.S.; Han, S.K.; Hwang, D.; Kim, S.; Jang, S.K.; Lee, Y.; Nam, H.G.; Lee, S.J. RNA helicase HEL-1 promotes longevity by specifically activating DAF-16/FOXO transcription factor signaling in Caenorhabditis elegans (2015), Proc. Natl. Acad. Sci. USA, 112, E4246-E4255.
[Zhang 2008] Zhang, X.; Nakashima, T.; Kakuta, Y.; Yao, M.; Tanaka, I.; Kimura, M. Crystal structure of an archaeal Ski2p-like protein from Pyrococcus horikoshii OT3 (2008), Protein Sci., 17, 136-145 .
[Tauchert 2016] Tauchert, M.J.; Ficner, R. Structural analysis of the spliceosomal RNA helicase Prp28 from the thermophilic eukaryote Chaetomium thermophilum (2016), Acta crystallogr. Sect. F, 72, 409-416 .
[Chen 2018] Chen, X.; Wang, C.; Zhang, X.; Tian, T.; Zang, J. Crystal structures of the N-terminal domain of the Staphylococcus aureus DEAD-box RNA helicase CshA and its complex with AMP (2018), Acta Crystallogr. Sect. F, 74, 704-709 .
[Felisberto-Rodrigues 2019] Felisberto-Rodrigues, C.; Thomas, J.C.; McAndrew, C.; Le Bihan, Y.V.; Burke, R.; Workman, P.; van Montfort, R.L.M. Structural and functional characterisation of human RNA helicase DHX8 provides insights into the mechanism of RNA-stimulated ADP release (2019), Biochem. J., 476, 2521-2543 .
[Xie 2018] Xie, Q.; Liu, J.; Shan, Y.; Wang, S.; Liu, F. Substrate determinants for unwinding activity of the DExH/D-Box protein RNA helicase A (2018), Biochemistry, 57, 6662-6668 .
[Moore 2017] Moore, A.F.; Gentry, R.C.; Koculi, E. DbpA is a region-specific RNA helicase (2017), Biopolymers, 107, e23001 .
[Absmeier 2016] Absmeier, E.; Santos, K.F.; Wahl, M.C. Functions and regulation of the Brr2 RNA helicase during splicing (2016), Cell Cycle, 15, 3362-3377 .
[Absmeier 2017] Absmeier, E.; Becke, C.; Wollenhaupt, J.; Santos, K.F.; Wahl, M.C. Interplay of cis- and trans-regulatory mechanisms in the spliceosomal RNA helicase Brr2 (2017), Cell Cycle, 16, 100-112 .
[Tauchert 2017] Tauchert, M.J.; Fourmann, J.B.; Luehrmann, R.; Ficner, R. Structural insights into the mechanism of the DEAH-box RNA helicase Prp43 (2017), eLife, 6, e21510 .
[Conrad 2016] Conrad, K.S.; Hurley, J.M.; Widom, J.; Ringelberg, C.S.; Loros, J.J.; Dunlap, J.C.; Crane, B.R. Structure of the frequency-interacting RNA helicase a protein interaction hub for the circadian clock (2016), EMBO J., 35, 1707-1719 .
[Cusumano 2019] Cusumano, P.; Damulewicz, M.; Carbognin, E.; Caccin, L.; Puricella, A.; Specchia, V.; Bozzetti, M.P.; Costa, R.; Mazzotta, G.M. The RNA helicase BELLE is involved in circadian rhythmicity and in transposons regulation in Drosophila melanogaster (2019), Front. Physiol., 10, 133 .
[Kim 2016] Kim, S.; Corvaglia, A.R.; Leo, S.; Cheung, A.; Francois, P. Characterization of RNA helicase CshA and its role in protecting mRNAs and small RNAs of Staphylococcus aureus strain Newman (2016), Infect. Immun., 84, 833-844 .
[Hashemi 2019] Hashemi, V.; Masjedi, A.; Hazhir-Karzar, B.; Tanomand, A.; Shotorbani, S.S.; Hojjat-Farsangi, M.; Ghalamfarsa, G.; Azizi, G.; Anvari, E.; Baradaran, B.; Jadidi-Niaragh, F. The role of DEAD-box RNA helicase p68 (DDX5) in the development and treatment of breast cancer (2019), J. Cell. Physiol., 234, 5478-5487 .
[Iwatani-Yoshihara 2017] Iwatani-Yoshihara, M.; Ito, M.; Klein, M.G.; Yamamoto, T.; Yonemori, K.; Tanaka, T.; Miwa, M.; Morishita, D.; Endo, S.; Tjhen, R.; Qin, L.; Nakanishi, A.; Maezaki, H.; Kawamoto, T. Discovery of allosteric inhibitors targeting the spliceosomal RNA helicase Brr2 (2017), J. Med. Chem., 60, 5759-5771 .
[Aryanpur 2019] Aryanpur, P.P.; Renner, D.M.; Rodela, E.; Mittelmeier, T.M.; Byrd, A.; Bolger, T.A. The DEAD-box RNA helicase Ded1 has a role in the translational response to TORC1 inhibition (2019), Mol. Biol. Cell, 30, 2171-2184 .
[De 2015] De, I.; Bessonov, S.; Hofele, R.; dos Santos, K.; Will, C.L.; Urlaub, H.; Luehrmann, R.; Pena, V. The RNA helicase Aquarius exhibits structural adaptations mediating its recruitment to spliceosomes (2015), Nat. Struct. Mol. Biol., 22, 138-144 .
[Gowravaram 2018] Gowravaram, M.; Bonneau, F.; Kanaan, J.; Maciej, V.D.; Fiorini, F.; Raj, S.; Croquette, V.; Le Hir, H.; Chakrabarti, S. A conserved structural element in the RNA helicase UPF1 regulates its catalytic activity in an isoform-specific manner (2018), Nucleic Acids Res., 46, 2648-2659 .
[Bobik 2017] Bobik, K.; McCray, T.N.; Ernest, B.; Fernandez, J.C.; Howell, K.A.; Lane, T.; Staton, M.; Burch-Smith, T.M. The chloroplast RNA helicase ISE2 is required for multiple chloroplast RNA processing steps in Arabidopsis thaliana (2017), Plant J., 91, 114-131 .
[Giraud 2015] Giraud, C.; Hausmann, S.; Lemeille, S.; Prados, J.; Redder, P.; Linder, P. The C-terminal region of the RNA helicase CshA is required for the interaction with the degradosome and turnover of bulk RNA in the opportunistic pathogen Staphylococcus aureus (2015), RNA Biol., 12, 658-674 .
[Xu 2017] Xu, L.; Wang, L.; Peng, J.; Li, F.; Wu, L.; Zhang, B.; Lv, M.; Zhang, J.; Gong, Q.; Zhang, R.; Zuo, X.; Zhang, Z.; Wu, J.; Tang, Y.; Shi, Y. Insights into the structure of dimeric RNA helicase CsdA and indispensable role of its C-terminal regions (2017), Structure, 25, 1795-1808.e5 .